Pathway figure: TM or AMD3100 synergizes with bortezomib to kill solid tumors via immune activation
Paper: Remodeling the Tumor Immune Environment in Breast Cancer via Bortezomib-based Combination Therapy. Shaojuan Huang, et al. Int J Biol Sci. 2025;21(13). PMC12509888, F1
Possible Homo sapiens genes, matched automatically to the figure's text: STAT3, PSMB5, CCL5, CD4

Caption: TM or AMD3100 synergizes with bortezomib to kill solid tumors via immune activation. TM or AMD3100 impairs mitochondrial function, resulting in proteasome dysfunction. Combination administration of TM or AMD3100 with bortezomib induces DNA damage, thereby activating the cGAS/STING pathway. This subsequently triggers NF-κB signaling, upregulating MHC class I-related genes and CCL5. Enhanced antigen presentation increases CD8+ T cell cytotoxicity, while CCL5 promotes their infiltration, collectively converting cold tumor into hot tumor. Created with BioRender.com
